Pathway figure: Proposed rhamnolipid biosynthetic pathway
Paper: RhlA Converts β-Hydroxyacyl-Acyl Carrier Protein Intermediates in Fatty Acid Synthesis to the β-Hydroxydecanoyl-β-Hydroxydecanoate Component of Rhamnolipids in Pseudomonas aeruginosa . Kun Zhu, et al. J Bacteriol. 2008 May;190(9):3147-3154. PMC2347404, F7
Candidate Homo sapiens genes, from OCR of the figure and alias matching: ACP1

Caption: Proposed rhamnolipid biosynthetic pathway. RhlA is responsible for diverting the β-hydroxydecanoyl-ACP intermediate from the FASII cycle and directly competes with FabA and FabI for this intermediate. RhlA is the only protein required to convert two molecules of β-hydroxyacyl-ACP to HAA. Thus, the amount of HAA formed is governed by the competition between RhlA and FabA/FabI, and then, RhlB and RhlC produce RL1 and RL2, respectively, by the consecutive attachment of rhamnosyl groups. PhaG is a transacylase that converts β-hydroxyacyl-ACP to the corresponding CoA thioester, which is polymerized by PhaC to form PHA.
